PIGH, phosphatidylinositol glycan anchor biosynthesis, class H (Homo sapiens)
============================================================

Lipid-related gene in the LIPID MAPS Proteome Database (LMP000640). Gene ID 5283. UniProt Q14442.

Synonyms: GPI-H
Alternate names: phosphatidylinositol N-acetylglucosaminyltransferase subunit H; PIG-H; phosphatidylinositol glycan, class H; phosphatidylinositol-glycan biosynthesis class H protein; phosphatidylinositol-glycan biosynthesis, class H protein
Map Location: 14q24.1
EC Number: 2.4.1.198
Summary: This gene encodes an endoplasmic reticulum associated protein that is involved in glycosylphosphatidylinositol (GPI)-anchor biosynthesis. The GPI anchor is a glycolipid found on many blood cells and which serves to anchor proteins to the cell surface. The protein encoded by this gene is a subunit of the GPI N-acetylglucosaminyl (GlcNAc) transferase that transfers GlcNAc to phosphatidylinositol (PI) on the cytoplasmic side of the endoplasmic reticulum. [provided by RefSeq, Jul 2008]
Catalytic Activity: UDP-N-acetyl-D-glucosamine + 1-phosphatidyl- 1D-myo-inositol = UDP + 6-(N-acetyl-alpha-D-glucosaminyl)-1- phosphatidyl-1D-myo-inositol.
Function: Part of the complex catalyzing the transfer of N- acetylglucosamine from UDP-N-acetylglucosamine to phosphatidylinositol, the first step of GPI biosynthesis.
Pathway: Glycolipid biosynthesis; glycosylphosphatidylinositol- anchor biosynthesis.
Similarity: Belongs to the PIGH family.
Subcellular Location: Cytoplasm.
Subunit: Associates with PIGA, PIGC, PIGP, PIGQ and DPM2. The latter is not essential for activity.
KEGG pathways: Glycosylphosphatidylinositol(GPI)-anchor biosynthesis; Metabolic pathways
Reactome pathways: Synthesis of glycosylphosphatidylinositol (GPI)
GO function: catalytic activity (TAS); phosphatidylinositol N-acetylglucosaminyltransferase activity (IEA)
GO process: cellular protein metabolic process (TAS); cellular protein modification process (TAS); C-terminal protein lipidation (TAS); GPI anchor biosynthetic process (TAS); post-translational protein modification (TAS); preassembly of GPI anchor in ER membrane (TAS)
GO component: endoplasmic reticulum (TAS); endoplasmic reticulum membrane (TAS); glycosylphosphatidylinositol-N-acetylglucosaminyltransferase (GPI-GnT) complex (IDA)
Domains: GPI-GlcNAc transferase complex, PIG-H component, conserved domain